Valine, leucine and isoleucine biosynthesis in Acinetobacter baumannii AYE
Subsystem of iCN718, a genome-scale metabolic model of Acinetobacter baumannii AYE. It holds 14 reactions and 15 genes.

1. 2-aceto-2-hydroxybutanoate synthase, EC 2.2.1.6
   2-Oxobutanoate + H+ + Pyruvate → (S)-2-Aceto-2-hydroxybutanoate + CO2  (cytosol)
   Genes: ABAYE_RS14145 or (ABAYE_RS16135 and ABAYE_RS16140)

2. Ketol-acid reductoisomerase (2-Acetolactate), EC 1.1.1.86
   (S)-2-Aceto-2-hydroxybutanoate + H+ + Nicotinamide adenine dinucleotide phosphate - reduced → (R)-2,3-Dihydroxy-3-methylpentanoate + Nicotinamide adenine dinucleotide phosphate  (cytosol)
   Genes: ABAYE_RS16130

3. Dihydroxy-acid dehydratase (2,3-dihydroxy-3-methylpentanoate), EC 4.2.1.9
   (R)-2,3-Dihydroxy-3-methylpentanoate → (S)-3-Methyl-2-oxopentanoate + H2O  (cytosol)
   Genes: ABAYE_RS00680 or ABAYE_RS08940 or ABAYE_RS09215

4. Isoleucine transaminase, EC 2.6.1.42
   2-Oxoglutarate + L-Isoleucine ⇌ (S)-3-Methyl-2-oxopentanoate + L-Glutamate  (cytosol)
   Genes: ABAYE_RS03435

5. Leucine transaminase, EC 2.6.1.42, 2.6.1.6, 2.6.1.67
   2-Oxoglutarate + L-Leucine ⇌ 4-Methyl-2-oxopentanoate + L-Glutamate  (cytosol)
   Genes: ABAYE_RS03435

6. Ketol-acid reductoisomerase (2,3-dihydroxy-3-methylbutanoate), EC 1.1.1.86, 1.1.1.383
   (S)-2-Acetolactate + H+ + Nicotinamide adenine dinucleotide phosphate - reduced → (R)-2,3-Dihydroxy-3-methylbutanoate + Nicotinamide adenine dinucleotide phosphate  (cytosol)
   Genes: ABAYE_RS16130

7. Dihydroxy-acid dehydratase (2,3-dihydroxy-3-methylbutanoate), EC 4.2.1.9
   (R)-2,3-Dihydroxy-3-methylbutanoate → 3-Methyl-2-oxobutanoate + H2O  (cytosol)
   Genes: ABAYE_RS00680 or ABAYE_RS08940 or ABAYE_RS09215

8. 2-isopropylmalate synthase, EC 2.3.3.13
   3-Methyl-2-oxobutanoate + Acetyl-CoA + H2O ⇌ 3-Carboxy-3-hydroxy-4-methylpentanoate + Coenzyme A + H+  (cytosol)
   Genes: ABAYE_RS16380

9. IP3DH
   3-Carboxy-3-hydroxy-4-methylpentanoate ⇌ 3-Carboxy-2-hydroxy-4-methylpentanoate + H2O  (cytosol)
   Genes: ABAYE_RS16695 and ABAYE_RS16700

10. 3-isopropylmalate dehydrogenase, EC 1.1.1.85
   3-Carboxy-2-hydroxy-4-methylpentanoate + Nicotinamide adenine dinucleotide → 3-Carboxy-4-methyl-2-oxopentanoate + H+ + Nicotinamide adenine dinucleotide - reduced  (cytosol)
   Genes: ABAYE_RS16685

11. 2-Oxo-4-methyl-3-carboxypentanoate decarboxylation, EC 1.1.1.85
   3-Carboxy-4-methyl-2-oxopentanoate + H+ → 4-Methyl-2-oxopentanoate + CO2  (cytosol)

12. Leucyl-tRNA synthetase, EC 6.1.1.4
   ATP C10H12N5O13P3 + L-Leucine + TRNA(Leu) → AMP C10H12N5O7P + L-Leucyl-tRNA(Leu) + Diphosphate  (cytosol)
   Genes: ABAYE_RS16150

13. Valyl-tRNA synthetase, EC 6.1.1.9
   ATP C10H12N5O13P3 + TRNA(Val) + L-Valine → AMP C10H12N5O7P + Diphosphate + L-Valyl-tRNA(Val)  (cytosol)
   Genes: ABAYE_RS04250

14. Isoleucyl-tRNA synthetase, EC 6.1.1.5
   ATP C10H12N5O13P3 + L-Isoleucine + TRNA(Ile) → AMP C10H12N5O7P + L-Isoleucyl-tRNA(Ile) + Diphosphate  (cytosol)
   Genes: ABAYE_RS19095

Genes: ABAYE_RS16380, ABAYE_RS14145, ABAYE_RS16135, ABAYE_RS16140, ABAYE_RS03435, ABAYE_RS16695, ABAYE_RS16700, ABAYE_RS16130, ABAYE_RS00680, ABAYE_RS08940, ABAYE_RS09215, ABAYE_RS16685, ABAYE_RS16150, ABAYE_RS04250, ABAYE_RS19095